EFTUD2: innate immunity interactions
Curated in InnateDB. Organism: Homo sapiens.

- EED interacts with EFTUD2 (physical association). anti bait coimmunoprecipitation, epithelial cell, prostate gland, PMID 24457600; affinity chromatography technology, PMID 24457600
- EFTUD2 interacts with Stat3 (physical association). pull down, epithelial cell, embryonic kidney cell line, PMID 24013128
- EZH2 interacts with EFTUD2 (physical association). anti bait coimmunoprecipitation, epithelial cell, prostate gland, PMID 24457600; affinity chromatography technology, PMID 24457600
- SUZ12 interacts with EFTUD2 (physical association). anti bait coimmunoprecipitation, epithelial cell, prostate gland, PMID 24457600; affinity chromatography technology, PMID 24457600